Eupatolide
KEGG compound C09440

Properties:
Formula: C15H20O3
Exact mass: 248.1412
Mol weight: 248.32

Reactions:
6alpha,8beta-Dihydroxygermacra-1(10),4,11(13)-trien-12-oate <=> Eupatolide + H2O (R12268, EC 1.14.14.169)
8beta-Hydroxygermacrene A acid + [Reduced NADPH---hemoprotein reductase] + Oxygen <=> Eupatolide + [Oxidized NADPH---hemoprotein reductase] + 2 H2O (R12270, EC 1.14.14.169)

Classification:
Phytochemical compounds > Terpenoids > Sesquiterpenoids (C15) > Germacrenes

Cross-references:
CAS: 6750-25-0
PubChem: 11631
KNApSAcK: C00003277
NIKKAJI: J20.676H
